collagen type XX alpha
KEGG ortholog K24357
Symbol: COL20A

## Pathways
  Protein digestion and absorption (map04974)

## Genes in model organisms
  Homo sapiens (human): COL20A1
  Mus musculus (house mouse): Col20a1
  Rattus norvegicus (rat): Col20a1
  Danio rerio (zebrafish): slc35h1

## References
  Khan MI et al. Whole-exome sequencing analysis reveals co-segregation of a COL20A1 missense mutation in a Pakistani family with striate palmoplantar keratoderma. Genes Genomics 40:789-795 (2018) PMID:29934816
